capsule polysaccharide biosynthesis locus of Bacteroides fragilis (PUL0507)

Experimentally studied polysaccharide utilization locus (dbCAN-PUL).
Substrate: capsule polysaccharide
Direction: biosynthesis
Organism: Bacteroides fragilis
Genome: CR626927.1, 895989-917654
Loci: BF0733-BF0752
Evidence: sequence homology analysis, microscopy
PMID: 20829291
CAZyme families: PL12
Paper: Twenty-eight divergent polysaccharide loci specifying within- and amongst-strain capsule diversity in three strains of Bacteroides fragilis. 20829291, Microbiology (Reading). 2010 Nov;156(Pt 11):3255-3269. doi: 10.1099/mic.0.042978-0. Epub 2010 Sep 9.

Comparison of the complete genome sequence of Bacteroides fragilis 638R, originally isolated in the USA, was made with two previously sequenced strains isolated in the UK (NCTC 9343) and Japan (YCH46). The presence of 10 loci containing genes associated with polysaccharide (PS) biosynthesis, each including a putative Wzx flippase and Wzy polymerase, was confirmed in all three strains, despite a lack of cross-reactivity between NCTC 9343 and 638R surface PS-specific antibodies by immunolabelling and microscopy. Genomic comparisons revealed an exceptional level of PS biosynthesis locus diversity. Of the 10 divergent PS-associated loci apparent in each strain, none is similar between NCTC 9343 and 638R. YCH46 shares one locus with NCTC 9343, confirmed by mAb labelling, and a second different locus with 638R, making a total of 28 divergent PS biosynthesis loci amongst the three strains. The lack of expression of the phase-variable large capsule (LC) in strain 638R, observed in NCTC 9343, is likely to be due to a point mutation that generates a stop codon within a putative initiating glycosyltransferase, necessary for the expression of the LC in NCTC 9343. Other major sequence differences were observed to arise from different numbers and variety of inserted extra-chromosomal elements, in particular prophages. Extensive horizontal gene transfer has occurred within these strains, despite the presence of a significant number of divergent DNA restriction and modification systems that act to prevent acquisition of foreign DNA. The level of amongst-strain diversity in PS biosynthesis loci is unprecedented.

Genes in order:

BF9343_0698, 1-1209 (+)
BF9343_0699, 1229-2362 (+): signal transduction protein, Aminotran_1_2
BF9343_0700, 2355-2963 (+)
BF9343_0701, 3024-4079 (+)
BF9343_0702, 4147-5598 (+): transporter, TC 2.A.66.2.6
BF9343_0703, 5595-6758 (+)
BF9343_0704, 6791-7891 (+)
BF9343_0705, 7903-9018 (+)
BF9343_0706, 9028-10047 (+)
BF9343_0707, 10044-11141 (+)
BF9343_0708, 11159-12367 (+)
BF9343_0709, 12378-13538 (+)
BF9343_0711, 14141-15049 (-)
BF9343_0712, 15332-17206 (+): CAZyme, PL12
BF9343_0713, 17208-18425 (+)
BF9343_0714, 18444-19052 (+): transporter, TC 9.B.18.1.2
BF9343_0715, 19057-19641 (+)
BF9343_0716, 19834-20445 (-)
BF9343_0717, 20533-21666 (+)